glaucocalyxin A
Homo sapiens, Comparative Toxicogenomics Database, MeSH C055124

Glaucocalyxin A results in increased expression of protein:
- CDH1, SNAI1, SNAI2 (PMID 31059706)
- BAX (PMID 20851175)

Glaucocalyxin A results in decreased expression of protein:
- CDH2, VIM (PMID 31059706)
- BCL2 (PMID 20851175)

Glaucocalyxin A results in increased expression of mRNA:
- CDH1, SNAI1, SNAI2 (PMID 31059706)

Glaucocalyxin A results in increased activity of protein:
- CASP3, CASP9 (PMID 20851175)

Glaucocalyxin A results in decreased expression of mRNA:
- CDH2, VIM (PMID 31059706)

Interactions in context:
- glaucocalyxin A promotes the reaction [TNF protein results in increased expression of BAX protein] (PMID 33798506)
- STAT3 protein inhibits the reaction [glaucocalyxin A promotes the reaction [TNF protein results in increased expression of BAX protein]] (PMID 33798506)
- glaucocalyxin A inhibits the reaction [TNF protein results in increased expression of BCL2 protein] (PMID 33798506)
- STAT3 protein inhibits the reaction [glaucocalyxin A inhibits the reaction [TNF protein results in increased expression of BCL2 protein]] (PMID 33798506)
- glaucocalyxin A inhibits the reaction [TNF protein results in increased expression of CASP3 protein] (PMID 33798506)
- glaucocalyxin A inhibits the reaction [TGFB1 protein results in decreased expression of CDH1 mRNA] (PMID 31059706)
- glaucocalyxin A inhibits the reaction [TGFB1 protein results in decreased expression of CDH1 protein] (PMID 31059706)
- glaucocalyxin A inhibits the reaction [TGFB1 protein results in increased expression of CDH2 mRNA] (PMID 31059706)
- glaucocalyxin A inhibits the reaction [TGFB1 protein results in increased expression of CDH2 protein] (PMID 31059706)
- glaucocalyxin A inhibits the reaction [TNF protein results in increased expression of and results in increased secretion of IL10 protein] (PMID 33798506)
- glaucocalyxin A inhibits the reaction [TNF protein results in increased expression of IL10 mRNA] (PMID 33798506)
- STAT3 protein inhibits the reaction [glaucocalyxin A inhibits the reaction [TNF protein results in increased expression of IL10 protein]] (PMID 33798506)
- glaucocalyxin A inhibits the reaction [TNF protein results in increased expression of and results in increased secretion of IL1B protein] (PMID 33798506)
- glaucocalyxin A inhibits the reaction [TNF protein results in increased expression of IL1B mRNA] (PMID 33798506)
- STAT3 protein inhibits the reaction [glaucocalyxin A inhibits the reaction [TNF protein results in increased expression of IL1B protein]] (PMID 33798506)
- glaucocalyxin A inhibits the reaction [TNF protein results in increased expression of and results in increased secretion of IL6 protein] (PMID 33798506)
- glaucocalyxin A inhibits the reaction [TNF protein results in increased expression of IL6 mRNA] (PMID 33798506)
- STAT3 protein inhibits the reaction [glaucocalyxin A inhibits the reaction [TNF protein results in increased expression of IL6 protein]] (PMID 33798506)
- glaucocalyxin A promotes the reaction [TNF protein results in increased cleavage of PARP1 protein] (PMID 33798506)
- STAT3 protein inhibits the reaction [glaucocalyxin A promotes the reaction [TNF protein results in increased cleavage of PARP1 protein]] (PMID 33798506)
- glaucocalyxin A inhibits the reaction [TGFB1 protein results in increased phosphorylation of SMAD2 protein] (PMID 31059706)
- glaucocalyxin A inhibits the reaction [TGFB1 protein results in increased phosphorylation of SMAD3 protein] (PMID 31059706)
- glaucocalyxin A inhibits the reaction [TGFB1 protein results in increased expression of SNAI1 mRNA] (PMID 31059706)
- glaucocalyxin A inhibits the reaction [TGFB1 protein results in increased expression of SNAI1 protein] (PMID 31059706)
- glaucocalyxin A inhibits the reaction [TGFB1 protein results in increased expression of SNAI2 mRNA] (PMID 31059706)
- glaucocalyxin A inhibits the reaction [TGFB1 protein results in increased expression of SNAI2 protein] (PMID 31059706)
- glaucocalyxin A inhibits the reaction [TNF protein results in increased phosphorylation of STAT3 protein] (PMID 33798506)
- glaucocalyxin A inhibits the reaction [TGFB1 protein results in increased expression of VIM mRNA] (PMID 31059706)
- glaucocalyxin A inhibits the reaction [TGFB1 protein results in increased expression of VIM protein] (PMID 31059706)

Effects on cell and tissue processes:
- glaucocalyxin A promotes the reaction [TNF protein results in increased apoptotic process], in Synoviocytes, Cell Line (PMID 33798506)
- glaucocalyxin A inhibits the reaction [TNF protein results in increased cellular metabolic process], in Synoviocytes, Cell Line (PMID 33798506)
- glaucocalyxin A inhibits the reaction [TGFB1 protein results in increased wound healing, spreading of cells], in Bone and Bones, Cell Line, Tumor (PMID 31059706)
- glaucocalyxin A results in decreased wound healing, spreading of cells, in Bone and Bones, Cell Line, Tumor (PMID 31059706)
